hxpB
Escherichia coli K-12 MG1655, RegulonDB 14.5

Location: 1809380-1810048, forward strand
Promoter sequences: the transcription start is the capital letter

Genes in order:
1. hxpB (b1727): hexitol phosphatase B

Transcription units:
- hxpB, from promoter hxpBp, start -54 from hxpB, sequence ttagtttacctgtagatatctgttttcgcccattctttaaaggcgatatgataggcgcttAatcataagcacggcttaata. Weak evidence.
